Transcription factor: NFKB1 (nuclear factor kappa B subunit 1)
Organism: Homo sapiens
Source: CollecTRI
Content: signed transcription factor to target gene interactions collected from curated and text-mined resources

Activated targets (201):
- FTMT: TFactS
- BIRC2: SIGNOR, TRRUST; PMID 12010810, 12687011, 15050749, 15756023, 16453001, 17673602, 18566231, 20103608, 9733516
- BMP2: ExTRI, TRRUST; PMID 12759356, 16835229, 19140318
- NOS2: ExTRI, Pavlidis2021, TFactS, TRRUST; PMID 10085153, 11036073, 11438703, 12595462, 15170030, 15350552, 16283237, 16318585, 17081374, 17720813, 18057724, 19766095 and 5 more
- IL1RN: CytReg, ExTRI, TRRUST; PMID 12423202, 20032313
- PLAUR: DoRothEA-A, TRRUST; PMID 10824110, 12244126, 19020743
- FAS: ExTRI, NTNU curated, TRRUST; PMID 10022897, 10871852, 11473033, 16317104, 16784892, 19628709, 7528667, 9733827
- IFNA1: ExTRI, TRRUST; PMID 15331713, 7957928, 8035474
- IL1B: CytReg, ExTRI, TFactS, TRRUST; PMID 10080875, 10963848, 11035101, 11058167, 12686724, 14960579, 15543947, 15972680, 16433741, 17082635, 17707233, 18285351 and 8 more
- LIPE: TRRUST; PMID 17272828
- TNFRSF13C: TRRUST; PMID 20025535
- TNFSF15: CytReg, ExTRI, IntAct; PMID 15702971, 23642711
- OPTN: TRRUST; PMID 19340308
- HSPA1A: Pavlidis2021; PMID 24041570
- VCAM1: DoRothEA-A, ExTRI, HTRI, NTNU curated, TFactS, TRRUST; PMID 10329958, 10496926, 10553096, 10833420, 10946302, 11359843, 16249517, 16271621, 16317091, 16385502, 16453001, 19281832 and 5 more
- CCL20: CytReg, ExTRI, TRRUST; PMID 11581170, 11749970, 18089854, 19303953, 19324905, 19939449, 22240809, 25918170
- CXCL2: CytReg, TFactS, TRRUST; PMID 15132979, 15722553, 17363596, 28266569
- BCL2: ExTRI, NTNU curated, TFactS, TRRUST; PMID 11567031, 12032828, 12835724, 14739605, 14978135, 15120608, 15934930, 16022909, 16254192, 16453001, 17098279, 17673602 and 12 more
- PTHLH: ExTRI, NTNU curated, TRRUST; PMID 17554373
- CD3G (CD3 gamma subunit of T-cell receptor complex): GEREDB, TRRUST; PMID 16219537
- IL6 (interleukin 6): CytReg, ExTRI, GEREDB, TFactS, TRRUST; PMID 10329846, 10469356, 10569191, 10823821, 10903137, 10963848, 10975857, 11035101, 11058167, 11098847, 11120852, 11160296 and 59 more
- GFAP: TRRUST; PMID 16516312, 20471977
- IL10: CytReg, ExTRI, GEREDB, TRRUST; PMID 15465827, 16835236, 19124729, 19766270, 9310124
- CDH1: TRRUST; PMID 20683022
- PRF1: ExTRI, NTNU curated; PMID 12133954
- PTGES: TRRUST; PMID 17928629
- VIM: DoRothEA-A, TFactS; PMID 8420985
- CSF1: CytReg, ExTRI, TFactS, TRRUST; PMID 10919279, 11949945, 18566389, 7583532
- BIRC3: SIGNOR, TRRUST; PMID 10733571, 10823821, 11297551, 11880364, 12010810, 15050749, 15231833, 15723831, 17000776, 17673602, 18566231, 19343319 and 1 more
- CD83: TFactS, TRRUST; PMID 12182451, 19164127
- CCR7: TRRUST; PMID 11830455, 19164127, 22158872
- MMP1: ExTRI, GEREDB, TRRUST; PMID 11376631, 12483727, 16210649, 16278291, 16385502, 19055644, 9811054
- IRF4: ExTRI, TRRUST; PMID 12218129, 16272311, 17018379
- BCL3: ExTRI, TRRUST; PMID 11387332, 18375954
- CEACAM1: TRRUST; PMID 11306560
- MMP13: ExTRI, TRRUST; PMID 12734180, 19022820, 20579762
- IER3: DoRothEA-A, ExTRI, HTRI, SIGNOR, TRRUST; PMID 12360408, 9703517
- HMOX1: ExTRI, TFactS, TRRUST; PMID 19752329, 8016102
- CSF2: CytReg, DoRothEA-A, ExTRI, TFactS, TRRUST; PMID 10608823, 11418664, 12760745, 14741709, 18285351, 8135780, 8934574, 9190901
- SERPINB1: TRRUST; PMID 10861849
- CXCR2: TRRUST; PMID 18555777, 19156404
- FLT4 (fms related receptor tyrosine kinase 4): ExTRI, TRRUST; PMID 19901262
- NPY1R: TFactS
- GSTP1: TRRUST; PMID 15013838
- TNFSF13B (TNF superfamily member 13b): CytReg, TRRUST; PMID 16497967
- ABCG2: ExTRI, TRRUST; PMID 10342828, 23838170
- F3: GEREDB, NTNU curated, TFactS, TRRUST; PMID 11057875, 11157486, 12746898, 15242552, 19167713, 20303465, 9867853
- GBP1: ExTRI, GEREDB; PMID 14741045
- CCND1: ExTRI, NTNU curated, TFactS, TRRUST; PMID 10409765, 10464245, 11861406, 12894581, 15756023, 15856023, 16453001, 17008396, 17098279, 17407600, 17673602, 17944672 and 8 more
- AMH: TRRUST; PMID 15383177
- XIAP: TRRUST; PMID 14739605, 15041463, 15756023, 16157589, 16453001, 18223231, 18566231, 18761050, 18978816
- ICAM1: DoRothEA-A, ExTRI, HTRI, TFactS, TRRUST; PMID 10092659, 10553096, 10738944, 10837365, 10926553, 10946302, 11198351, 11401521, 11463837, 11877286, 12490396, 12691701 and 23 more
- FGF8: TRRUST; PMID 16683270
- IL9: CytReg; PMID 11254693, 19387455
- TFF1 (trefoil factor 1): TRRUST; PMID 17565651
- MYOZ2: Pavlidis2021; PMID 17341303
- CXCL12: TRRUST; PMID 17530707
- CXCL3: CytReg, TFactS; PMID 15722553
- NOS3: DoRothEA-A, ExTRI, HTRI, TRRUST; PMID 14570928, 17081374, 17644577, 18397880
- VEGFA: TRRUST; PMID 12160329, 15517885, 15856023, 16684540, 17407600, 17673602, 18056465, 18184402, 20103608, 20538607
- JUNB: TRRUST; PMID 17018379
- TFF3: TRRUST; PMID 12297725, 12912861
- NAMPT: TRRUST; PMID 16701870
- CXCL9: CytReg, GEREDB; PMID 12403783, 17274000, 19157479
- MYB: TFactS; PMID 10602492
- CD80: SIGNOR, TRRUST; PMID 11359799, 12860928
- SELE: DoRothEA-A, ExTRI, HTRI, TFactS, TRRUST; PMID 10946302, 12408953, 12885753, 19422386, 7520524, 8867672, 8878392
- ISG20: ExTRI, NTNU curated; PMID 15064705
- CFI: TRRUST; PMID 10630630
- CD40LG: DoRothEA-A, HTRI, TRRUST; PMID 11160303, 11529914, 11751888, 21243522
- CCL5 (C-C motif chemokine ligand 5): CytReg, TFactS, TRRUST; PMID 11259372, 11389171, 11413310, 11478739, 11700023, 12050170, 12122011, 12388374, 12820969, 15144466, 15972972, 16707500 and 5 more
- SDC1: TRRUST; PMID 16132527
- CXCL8: CytReg, DoRothEA-A, ExTRI, HTRI, TRRUST; PMID 10202011, 10477716, 10506755, 10530453, 10745031, 10928981, 10969814, 10975857, 11096450, 11120852, 11297551, 11342414 and 62 more
- HBEGF: TRRUST; PMID 22641673
- CRHR1: TRRUST; PMID 20233629
- NLRP2: TRRUST; PMID 18056399
- VEGFD: TRRUST; PMID 18941249
- TP53: DoRothEA-A, ExTRI, NTNU curated, TFactS, TRRUST; PMID 10348347, 11032029, 12145335, 20097177, 8051093
- BIRC5: ExTRI, TRRUST; PMID 14739605, 17553314, 20126979, 23838170
- IL2RA: ExTRI, NTNU curated, TFactS, TRRUST; PMID 11781710, 1777483, 7636248, 8029023, 8455627, 9135552
- CTSB: TRRUST; PMID 15102937, 18598236
- SOD2: ExTRI, TFactS, TRRUST; PMID 11880364, 14515147, 15330761, 17085785, 17652337, 18779124, 19507253, 24068327
- IL12A: CytReg, TRRUST; PMID 11602633, 14568984, 15871905, 17579043, 17982049, 18690006, 19164128
- TNFAIP3: TRRUST; PMID 10807933, 11880364, 19343319
- IL15: CytReg; PMID 10906187, 21343618
- RELB: ExTRI, GEREDB, NTNU curated; PMID 15596805, 17446175, 19020113
- IRF8: TFactS
- TNFSF10: CytReg, TRRUST; PMID 11544302, 20542572, 21243522
- BLK: ExTRI, TFactS; PMID 9660839
- PDGFA: ExTRI, GEREDB; PMID 14573617
- RIPK2: TRRUST; PMID 19693652
- CSNK2A1: TFactS, TRRUST; PMID 19027835
- HYAL1: TRRUST; PMID 18718911
- SLC25A27: TRRUST; PMID 20385226
- BCL2A1: DoRothEA-A, HTRI, TRRUST; PMID 10733571, 11880364, 12665576, 15592513, 17000776, 19343319
- IFNL3: CytReg; PMID 17785777
- CCL3: CytReg, TRRUST; PMID 11342414, 11716760, 16982926, 17707233
- PTGS2: ExTRI, NTNU curated, TFactS, TRRUST; PMID 10827178, 11082190, 12067569, 12349897, 12466023, 12471036, 12622742, 12871860, 14988266, 15234907, 15368354, 15387324 and 21 more
- MMP9: DoRothEA-A, ExTRI, TRRUST; PMID 10359016, 11060311, 11376631, 12105194, 12193473, 14600595, 14755547, 15175338, 15536164, 15605368, 16014933, 16687076 and 25 more
- BGN: TRRUST; PMID 15536164
- PLAU (plasminogen activator, urokinase): TFactS, TRRUST; PMID 11689575, 17407600, 20352621
- NCAM1: TRRUST; PMID 19091137
- IL2: CytReg, DoRothEA-A, ExTRI, TFactS, TRRUST; PMID 11035116, 11145913, 12027419, 15079071, 15477007, 1604322, 1707162, 17491020, 17641034, 1777483, 18207244, 19968887 and 14 more
- TNF: CytReg, ExTRI, TFactS, TRRUST; PMID 10079106, 10201927, 10485496, 10551799, 10553096, 10748079, 10754326, 10837498, 10919279, 10963848, 11094063, 11259437 and 62 more
- IL4: CytReg, ExTRI, TFactS, TRRUST; PMID 12516545, 14688382, 7807002, 8083467, 8135784, 8524816
- CCR3: TRRUST; PMID 16604092
- B2M: GEREDB, TFactS, TRRUST; PMID 12480693, 2196446
- LTA: ExTRI, GEREDB; PMID 18990758, 19126379, 2104232
- CCL15: CytReg; PMID 16364464
- IL32 (interleukin 32): CytReg; PMID 20889550
- PLIN1 (perilipin 1): TRRUST; PMID 17272828
- PROX1: TRRUST; PMID 19901262
- EBI3: CytReg, ExTRI, TRRUST; PMID 15728491, 24214980, 9733827
- CXCL10 (C-X-C motif chemokine ligand 10): CytReg, ExTRI, GEREDB, TRRUST; PMID 10756005, 16253303, 16818736, 16982926, 17274000, 19342664, 19479051, 19929594, 20164184, 20579762, 21249144, 24701034
- CDK4 (cyclin dependent kinase 4): ExTRI, TRRUST; PMID 18425349, 24296733
- PTGDS: TRRUST; PMID 19094210
- LCN2: TRRUST; PMID 15536164, 19707556, 20220144, 24391115
- SNAI1: TRRUST; PMID 17665043, 18477483, 19538137
- ABCB1: TFactS, TRRUST; PMID 12527911, 18234965, 19763573
- NOX4: TRRUST; PMID 20622120
- TLR7: TRRUST; PMID 16423052, 20658750
- MAT2A: TFactS, TRRUST; PMID 14530285
- HTR1A: TFactS
- SAA2: ExTRI, TFactS; PMID 15812237, 8244997, 9570146
- TBX21 (T-box transcription factor 21): TRRUST; PMID 17407192
- PDGFB: TFactS; PMID 15175554
- BCL2L1: ExTRI, TRRUST; PMID 10585435, 10733571, 10925251, 11756417, 11992002, 12176906, 12226754, 14739605, 14978135, 15231833, 15756023, 15856023 and 8 more
- STK39: TRRUST; PMID 18787102
- ADORA1: TRRUST; PMID 9547356
- TRAF1: SIGNOR, TFactS, TRRUST; PMID 10823821, 11297551, 14991743, 17018379, 17673602, 19343319, 9733516, 9733827
- CEBPA: ExTRI, TFactS; PMID 19380823, 21346255
- CSF3: CytReg; PMID 26114754, 7513199
- CD58: TRRUST; PMID 9733827
- ELF3: ExTRI, TFactS, TRRUST; PMID 12746898
- IL20: CytReg; PMID 17255956
- AKR1B1: TFactS; PMID 14576180
- CCR2: TRRUST; PMID 19156404
- MUC2 (mucin 2, oligomeric mucus/gel-forming): TRRUST; PMID 12686724, 18176092
- AGER: TRRUST; PMID 18622638, 19616578
- HSPA1B: Pavlidis2021; PMID 24041570
- TNFRSF10B: TRRUST; PMID 18523266, 18599488, 19351839
- CCND2: TRRUST; PMID 21790895
- CFTR: ExTRI, TRRUST; PMID 11114294
- NOLC1: TRRUST; PMID 21266110
- CCL4: GEREDB, TRRUST; PMID 11342414, 18270204
- FOXP3: IntAct, TRRUST; PMID 20462637, 26365427
- CDX2: ExTRI, NTNU curated; PMID 12360479, 16618413, 20303354
- S100A6: TRRUST; PMID 12859951
- MYLK: ExTRI, GEREDB; PMID 16474009, 18363837
- NOX5: TRRUST; PMID 22348975
- UPP1: TRRUST; PMID 20544543
- EGFR: DoRothEA-A, ExTRI, HTRI, TRRUST; PMID 12469217, 14678988, 17881446, 18367518
- DNMT1: ExTRI, NTNU curated; PMID 24025864
- TAC1: TFactS
- CXCL1: CytReg, ExTRI, TFactS, TRRUST; PMID 10530453, 11112786, 15958549, 16040075, 7479086, 8530498
- TLR2: TRRUST; PMID 12686724, 19779021
- FAF1: TRRUST; PMID 17046979
- CCL19: CytReg, TRRUST; PMID 12820969, 17182562, 20953353
- IRF7: DoRothEA-A, HTRI, TFactS, TRRUST; PMID 11877397, 15265881, 16982926
- MDM2: GEREDB; PMID 10348347
- PTEN: TRRUST; PMID 17334236, 19940030
- IRF1: GEREDB, Pavlidis2021, TFactS, TRRUST; PMID 12077266, 12595462, 17274000, 18694960
- MMP2: TRRUST; PMID 17498959, 19303700, 20352621
- IL23A: CytReg, ExTRI, TRRUST; PMID 17182554, 17569750, 17707233, 17982049, 18375954, 19592489, 19624579, 20228197, 21097874
- FASLG: TRRUST; PMID 10671224, 12655294, 14563113, 15160330, 16770006
- IL18: CytReg, TRRUST; PMID 10227974, 15963597, 17399992
- CCL11: CytReg, DoRothEA-A, HTRI, TRRUST; PMID 10586089, 11076795, 14660485, 15972682, 16604092
- CCL27: GEREDB; PMID 15577845
- IL17C: CytReg, DoRothEA-A, ExTRI, HTRI, TRRUST; PMID 21628458
- HPSE: ExTRI, TRRUST; PMID 14558943, 17715045, 22001963
- FBP1: TFactS, TRRUST; PMID 11023824
- CXCL11: CytReg, ExTRI, GEREDB; PMID 17202361, 17274000
- MYC: ExTRI, GEREDB, NTNU curated, TFactS, TRRUST; PMID 11114727, 12504005, 12783888, 12894581, 1515224, 17018379, 17673602, 17944672, 18184402, 18566231, 19469019, 19766095 and 4 more
- IL17A: CytReg, TRRUST; PMID 17161467, 21243522
- TF: TRRUST; PMID 12744731, 22119392
- CXCR4: ExTRI, TRRUST; PMID 12690099, 20068066, 20157762
- MMP14: TRRUST; PMID 19303700, 21627988
- GATA3: TRRUST; PMID 20660789
- DEFB4B: DoRothEA-A, ExTRI, GEREDB, HTRI, TRRUST; PMID 11207625, 12682256, 16417227, 18556347
- SERPINE1: TRRUST; PMID 11757833, 12675842, 15631825
- CCK: TFactS, TRRUST; PMID 11022044
- RGS4: TRRUST; PMID 18260825
- IFNG: CytReg, DoRothEA-A, ExTRI, HTRI, NTNU curated, TRRUST; PMID 10227974, 12757742, 12759422, 14662860, 16481345, 17407192, 17556653, 18690006, 19732956, 21224476, 21243522, 21642544 and 1 more
- CD86: TRRUST; PMID 10586028, 15895390, 15949284, 18929846, 19164127
- CCL2: CytReg, DoRothEA-A, ExTRI, HTRI, NTNU curated, TRRUST; PMID 10469356, 10530453, 10614622, 10636866, 10644332, 10744656, 10987310, 11006087, 11512674, 11716760, 11949945, 12218154 and 19 more
- CRP: DoRothEA-A, ExTRI, HTRI, TRRUST; PMID 11035101, 11160296, 12393563, 12667216, 16116232, 17513780, 17704137, 18684932
- IL27: CytReg; PMID 17985330
- BRCA2: DoRothEA-A, HTRI, TRRUST; PMID 10961992
- LPL: TRRUST; PMID 20200316
- CFLAR (CASP8 and FADD like apoptosis regulator): ExTRI, TRRUST; PMID 15723831, 15750764, 15986355, 18222423, 18987666, 19343319
- CXCR5 (C-X-C motif chemokine receptor 5): ExTRI, NTNU curated; PMID 21469117, 21677778
- NOS1: ExTRI, GOA, TRRUST; PMID 17081374, 17250678, 23811396
- MYOZ1: Pavlidis2021; PMID 17341303
- CD40: ExTRI, TRRUST; PMID 11027342, 11313274, 17031478, 17513725, 19164127, 9733827
- PTAFR: TRRUST; PMID 11502209
- DRD2: ExTRI, NTNU curated, TRRUST; PMID 17317773, 18354387
- FN1: ExTRI, TFactS, TRRUST; PMID 10649441, 10867646, 22223884
- TFPI2: TFactS, TRRUST; PMID 12757776
- CCNB1: TRRUST; PMID 11861406, 19610058
- IFNL1: CytReg, ExTRI, NTNU curated; PMID 17785777, 19570999, 22058416
- NOD2: ExTRI, TRRUST; PMID 12194982, 12671897

Repressed targets (36):
- CTCF (CCCTC-binding factor): ExTRI, SIGNOR, TRRUST; PMID 21912613
- IL12B (interleukin 12B): CytReg, DoRothEA-A, TRRUST; PMID 10657616, 10940886, 11058167, 11792125, 12077291, 14688340, 14976188, 15270850, 16166378, 17579043, 17924060, 17982049 and 8 more
- AR (androgen receptor): ExTRI, GEREDB, TRRUST; PMID 12165860, 14576180, 15517885, 16619263, 20159994
- THBD (thrombomodulin): SIGNOR, TRRUST; PMID 17211835, 22406829
- TIMP1 (TIMP metallopeptidase inhibitor 1): TRRUST; PMID 11426939, 14600595
- CYP19A1 (cytochrome P450 family 19 subfamily A member 1): TRRUST; PMID 15459115
- ABCA1 (ATP binding cassette subfamily A member 1): TRRUST; PMID 17135302
- PADI4 (peptidyl arginine deiminase 4): ExTRI, NTNU curated; PMID 24140127
- ATP12A (ATPase H+/K+ transporting non-gastric alpha2 subunit): GEREDB; PMID 12372765
- BCL2L11 (BCL2 like 11): TRRUST; PMID 18223231
- PDK4 (pyruvate dehydrogenase kinase 4): TRRUST; PMID 21625432
- CD4 (CD4 molecule): GEREDB; PMID 19060899
- EPCAM (epithelial cell adhesion molecule): TRRUST; PMID 11505407
- CDKN1A (cyclin dependent kinase inhibitor 1A): TRRUST; PMID 18954936
- AKT1 (AKT serine/threonine kinase 1): TRRUST; PMID 18031796
- IL1A (interleukin 1 alpha): ExTRI, TRRUST; PMID 17513725, 17612514
- TGFB1 (transforming growth factor beta 1): ExTRI, NTNU curated, TRRUST; PMID 15051419, 16365456
- LTC4S (leukotriene C4 synthase): TRRUST; PMID 12574384
- BMP4 (bone morphogenetic protein 4): SIGNOR; PMID 17350185
- PDCD4 (programmed cell death 4): GOA; PMID 24676391
- EGR1 (early growth response 1): TRRUST; PMID 21983014
- COL1A2 (collagen type I alpha 2 chain): DoRothEA-A, HTRI, TRRUST; PMID 10201951
- GKN2 (gastrokine 2): TRRUST; PMID 17595528
- COL10A1 (collagen type X alpha 1 chain): TFactS; PMID 16409866
- COL1A1 (collagen type I alpha 1 chain): TFactS, TRRUST; PMID 11277268
- AKT2 (AKT serine/threonine kinase 2): TRRUST; PMID 20514445
- SERPINA3 (serpin family A member 3): DoRothEA-A, TRRUST; PMID 11027208
- HOXA9 (homeobox A9): TRRUST; PMID 18068911
- REPS2 (RALBP1 associated Eps domain containing 2): TRRUST; PMID 15184881
- HLA-A (major histocompatibility complex, class I, A): GEREDB; PMID 1565643
- BHMT (betaine--homocysteine S-methyltransferase): ExTRI, TRRUST; PMID 16953798
- ALOX5 (arachidonate 5-lipoxygenase): TRRUST; PMID 15517885
- IGF1 (insulin like growth factor 1): ExTRI, NTNU curated; PMID 18719026
- BAX (BCL2 associated X, apoptosis regulator): ExTRI, TRRUST; PMID 15613549, 18158998, 20056115
- DDIT3 (DNA damage inducible transcript 3): ExTRI, NTNU curated; PMID 11360202
- BACE1 (beta-secretase 1): ExTRI, TRRUST; PMID 17385716

Targets with no sign in the literature, counted as activated by default (196):
- A2M: TRRUST; PMID 11466367
- ACHE: ExTRI; PMID 22243239
- ADGRG3: ExTRI; PMID 24113187
- ADORA2A: TRRUST; PMID 17082635
- ADORA3: TRRUST; PMID 17216675
- AGR2: ExTRI; PMID 20048076
- AGT: DoRothEA-A, ExTRI, HTRI, NTNU curated, TRRUST; PMID 10628750, 8613256
- ALOX5AP: DoRothEA-A, HTRI, TRRUST; PMID 15625306, 20194722
- APOE: ExTRI; PMID 18467438
- AQP2: ExTRI; PMID 18703515
- ATF3: TRRUST; PMID 24100018
- ATF6: ExTRI; PMID 17307147
- AVP: ExTRI; PMID 12454009
- BAG1: ExTRI; PMID 9396724
- BDKRB1: TRRUST; PMID 15705059
- BST1: TRRUST; PMID 9030974
- BTG2: TRRUST; PMID 17363596
- CARD8: TRRUST; PMID 17878386
- CARM1: TRRUST; PMID 20462455
- CASP3 (caspase 3): TRRUST; PMID 20056115
- CASP9: TRRUST; PMID 20056115
- CCL13: TRRUST; PMID 10049733
- CCL22 (C-C motif chemokine ligand 22): CytReg, TRRUST; PMID 12820969, 17018379
- CCR5: TRRUST; PMID 12745546, 19469019, 9840284
- CD2: ExTRI; PMID 7905283
- CD28: ExTRI, TRRUST; PMID 16365455, 7905283
- CD38: ExTRI, TRRUST; PMID 17322278, 18341691, 18384744, 18441094
- CD3E: ExTRI; PMID 16219537
- CD69: TRRUST; PMID 10480634
- CD74: DoRothEA-A, HTRI, TRRUST; PMID 8164652
- CD99: ExTRI; PMID 22083306
- CKM: ExTRI; PMID 8247545
- COL2A1: TFactS, TRRUST; PMID 16409866, 19022820
- COL7A1: TRRUST; PMID 10086338
- CR2: DoRothEA-A, ExTRI, HTRI, TRRUST; PMID 12444129
- CREB3: TRRUST; PMID 17296613
- CREBBP (CREB binding lysine acetyltransferase): ExTRI; PMID 16483936
- CRMP1: DoRothEA-A, HTRI, TRRUST; PMID 18782567
- CSN2: ExTRI, GEREDB; PMID 10834938, 14976147
- CXCL14: ExTRI; PMID 8530498
- CXCL5: CytReg, DoRothEA-A, HTRI, TRRUST; PMID 11559712
- CYP1A1: TRRUST; PMID 19928584
- CYP27B1: TRRUST; PMID 19928584
- CYP2E1: TRRUST; PMID 19928584
- CYP3A7: TRRUST; PMID 19928584
- DUSP1: ExTRI; PMID 18508759
- E2F1: TRRUST; PMID 16725311
- EDN1: TRRUST; PMID 21334436
- EGF: ExTRI; PMID 21912613
- EHMT1: ExTRI; PMID 22801426
- EIF4E (eukaryotic translation initiation factor 4E): ExTRI; PMID 23638184
- EP300: ExTRI; PMID 14662860
- ERAP1: TRRUST; PMID 20103633
- ERAP2: TRRUST; PMID 20103633
- F8: TRRUST; PMID 10959692
- FCGR1A: ExTRI; PMID 9748323
- FCGRT: DoRothEA-A, HTRI; PMID 17709515, 8289810
- FGF7: TRRUST; PMID 9869450
- FGFR1: ExTRI; PMID 21357467
- FOXA2: ExTRI; PMID 20048076
- FOXO3: TRRUST; PMID 19299143
- GADD45B: ExTRI; PMID 12162804
- GADD45G: TRRUST; PMID 23681230
- GCA: ExTRI; PMID 16465659
- GCLC: TRRUST; PMID 11233143
- GDNF: TRRUST; PMID 9729303
- GH1: ExTRI; PMID 18719026
- GRIN1: TRRUST; PMID 15950782
- GSK3A: TRRUST; PMID 11579131
- GSK3B: TRRUST; PMID 11579131
- HAX1 (HCLS1 associated protein X-1): TRRUST; PMID 19679660
- HDAC1: TRRUST; PMID 23027620
- HDAC7: TRRUST; PMID 21243522
- HES1: TRRUST; PMID 17876798
- HIF1A: ExTRI, NTNU curated, TRRUST; PMID 17898080, 18498249
- HLA-E: ExTRI; PMID 1423646, 8428579
- HLA-F: TRRUST; PMID 11137213, 9725221
- HP: ExTRI; PMID 22243239
- HSD11B2: ExTRI, NTNU curated, TRRUST; PMID 15659537, 20427719
- HSP90AA1: ExTRI; PMID 16483936
- HSPA5: ExTRI; PMID 20097177
- IFNB1: CytReg, ExTRI, TRRUST; PMID 10074115, 10848607, 12005436, 12077266, 15699120, 15955070, 16125763, 17079305, 17496231, 17785777, 20048166, 20855868 and 6 more
- IGF2BP2: TRRUST; PMID 17426251
- IGKV2D-24: ExTRI; PMID 11038357
- IL21: TRRUST; PMID 19617351
- ITGAX: TRRUST; PMID 7678251
- KDM2A: TRRUST; PMID 20080798
- KDR (kinase insert domain receptor): ExTRI; PMID 24270517
- KIFBP: ExTRI, NTNU curated; PMID 18727915
- KISS1: ExTRI; PMID 11060311
- KLK3: DoRothEA-A, SIGNOR, TFactS, TRRUST; PMID 11909978, 15517885
- LEP (leptin): ExTRI; PMID 12423202
- LGALS1: IntAct; PMID 21689853
- LTB: CytReg, ExTRI; PMID 22742857, 8786306
- MADCAM1: TRRUST; PMID 15483224
- MAF: ExTRI; PMID 14688382
- MAP3K8: ExTRI; PMID 15169888
- MBTPS1: ExTRI; PMID 17307147
- MBTPS2: ExTRI; PMID 17307147
- MCAT: ExTRI; PMID 9622069
- MCL1: ExTRI, TRRUST; PMID 18223231, 18761050, 19303700, 24529193
- ME3: ExTRI; PMID 21357467
- MICA: TRRUST; PMID 15494508
- MIF: TRRUST; PMID 18710704
- MMP3: DoRothEA-A, HTRI, TRRUST; PMID 11376631, 19275880
- MUC17: TRRUST; PMID 16737958
- MUC5AC: TRRUST; PMID 19841186
- MUC5B: TRRUST; PMID 20935193
- MUC6 (mucin 6, oligomeric mucus/gel-forming (gene/pseudogene)): TRRUST; PMID 15979574
- NCOR1: TRRUST; PMID 17876798
- NCOR2: TRRUST; PMID 17876798
- NFKB1: ExTRI, HTRI, TRRUST; PMID 11066090, 12471036, 14570916, 16513841, 16778171, 1740105, 18467438, 19289835, 19469019, 23242156, 24068327, 7905283 and 3 more
- NFKB2: ExTRI; PMID 9056676
- NFKBIA (NFKB inhibitor alpha): ExTRI, IntAct, TRRUST; PMID 10454561, 11060311, 11744993, 12885753, 15499023, 17709515, 17876798, 7775482, 9250151
- NFKBID: ExTRI; PMID 15749903
- NFKBIZ: TRRUST; PMID 20220144
- NGB: ExTRI; PMID 22239089
- NPPB: SIGNOR, TRRUST; PMID 15837525
- NQO1: DoRothEA-A, HTRI; PMID 9058597
- NR4A1: ExTRI, NTNU curated; PMID 18996961
- NR4A2: ExTRI, NTNU curated; PMID 11884470
- NRF1: TRRUST; PMID 20587593
- OLFM4: TRRUST; PMID 18764868
- OLR1: TRRUST; PMID 15001526
- OPRM1: TRRUST; PMID 18523482
- PADI1: HTRI; PMID 20596086
- PCYT2: TRRUST; PMID 18583706
- PDE7A: TRRUST; PMID 12737631
- PGLYRP2: TRRUST; PMID 16714290
- PIGR: DoRothEA-A, HTRI, TRRUST; PMID 10803841, 11714807
- PLA2G2A (phospholipase A2 group IIA): TRRUST; PMID 11899260
- POU2F2: TRRUST; PMID 9360945
- PPARA: ExTRI; PMID 20054868
- PPIG: TRRUST; PMID 19928584
- PSMB10 (proteasome 20S subunit beta 10): TRRUST; PMID 18694960
- PSMB9: TRRUST; PMID 18694960
- PTGER4: TRRUST; PMID 23300802
- PTGFR: TRRUST; PMID 16855208
- PTGS1 (prostaglandin-endoperoxide synthase 1): TRRUST; PMID 19570036
- PTPN13: TRRUST; PMID 11696979, 16306044
- PTPN6: TRRUST; PMID 18948549
- RB1 (RB transcriptional corepressor 1): ExTRI; PMID 8798717
- RELA: ExTRI; PMID 11360202, 20427719, 23362108, 7636984, 8450395, 9888295
- RIPK1: ExTRI; PMID 18990758
- RPS3: ExTRI; PMID 19706790
- RRM2B: TRRUST; PMID 11978967
- RYK: ExTRI; PMID 24270517
- S1PR1: ExTRI; PMID 17307147
- SAA1: TFactS, TRRUST; PMID 23391827
- SAMHD1: ExTRI; PMID 12757742
- SDC4: ExTRI; PMID 23576453
- SELP: ExTRI; PMID 7559449, 9488441
- SERPINB2: ExTRI; PMID 19074642
- SFTPA1: TRRUST; PMID 12040027
- SIN3A: ExTRI; PMID 23242156
- SLC1A2: ExTRI, NTNU curated; PMID 22645130, 23955341
- SLC4A4: ExTRI, NTNU curated; PMID 22243239
- SLC9A2: TRRUST; PMID 11254504
- SOCS3: TRRUST; PMID 23335796
- SP1: ExTRI; PMID 20427719
- SQSTM1: TRRUST; PMID 9762895
- STAT4: TRRUST; PMID 17046972
- STAT5A: ExTRI; PMID 10834938
- TANK: ExTRI; PMID 21138416
- TAP1: TRRUST; PMID 18694960
- TAP2: TRRUST; PMID 18694960
- TAPBP: TRRUST; PMID 18694960
- TBP: TRRUST; PMID 9023117
- TCIRG1: ExTRI; PMID 11160296
- TERT: TRRUST; PMID 18541630
- TLR3: TRRUST; PMID 16423052, 20658750
- TLR9: TRRUST; PMID 25194054
- TNC: TRRUST; PMID 20723226
- TNFRSF10A: TRRUST; PMID 21243522
- TNFRSF11A: ExTRI; PMID 12471036, 14662860
- TNFRSF18: ExTRI; PMID 18832697
- TNFRSF1A: ExTRI; PMID 18990758
- TNFRSF4: ExTRI; PMID 17641042
- TNFRSF9 (TNF receptor superfamily member 9): TRRUST; PMID 12706838
- TNFSF14: TRRUST; PMID 21243522
- TNFSF4: ExTRI; PMID 23439304
- TNIP3: TRRUST; PMID 18081698
- TRADD: ExTRI; PMID 18990758
- TRAF2 (TNF receptor associated factor 2): ExTRI, TRRUST; PMID 15041463, 15723831, 18990758, 19392652
- TRAF5 (TNF receptor associated factor 5): ExTRI; PMID 18990758
- TREM1: ExTRI; PMID 21683719
- TRIM21: TRRUST; PMID 23391827
- TRPC1: TRRUST; PMID 16709572
- TRPC6: ExTRI; PMID 23525112
- TSLP: TRRUST; PMID 22270071
- UACA: ExTRI; PMID 20702393
- UBE2B: ExTRI; PMID 10982822
- VWF: DoRothEA-A, HTRI, TRRUST; PMID 10361125, 10848823
- WNT1: ExTRI, NTNU curated; PMID 18461473
- WT1: ExTRI, TRRUST; PMID 11243407, 9572484
- YY1: ExTRI, NTNU curated, TFactS, TRRUST; PMID 16784892, 17438126
